RHEA:34723: 15-methylhexadecasphing-4-enine 1-phosphate + H2O = 15-methylhexadecasphing-4-enine + phosphate

Left side:
- 15-methylhexadecasphing-4-enine 1-phosphate [15-methylhexadecasphing-4-enine 1-phosphate(1−)]: CHEBI:70991; formula C17H35NO5P, charge -1; SMILES CC(C)CCCCCCCCC/C=C/[C@@H](O)[C@@H]([NH3+])COP(=O)([O-])[O-]
- H2O [water]: CHEBI:15377; formula H2O, charge 0; SMILES O
Right side:
- 15-methylhexadecasphing-4-enine [15-methylhexadecasphing-4-enine(1+)]: CHEBI:70771; formula C17H36NO2, charge 1; SMILES CC(C)CCCCCCCCC/C=C/[C@@H](O)[C@@H]([NH3+])CO
- phosphate [hydrogenphosphate]: CHEBI:43474; formula HO4P, charge -2; SMILES O=P([O-])([O-])O
Reaction SMILES (left to right): CC(C)CCCCCCCCC/C=C/[C@@H](O)[C@@H]([NH3+])COP(=O)([O-])[O-].[H]O[H]>>CC(C)CCCCCCCCC/C=C/[C@@H](O)[C@@H]([NH3+])CO.O=P([O-])([O-])O
Status: approved, chemically balanced.
